SsUbc2, a determinant of pathogenicity, functions as a key coordinator controlling global transcriptomic reprogramming during mating in sugarcane smut fungus
SsUbc2, a determinant of pathogenicity, functions as a key coordinator controlling global transcriptomic reprogramming during mating in sugarcane smut fungus. Shan Lu, et al. Front Microbiol. 2022;13:954767. PMC9530204, F8

Proposed working model of SsUbc2 in S. scitamineum. SsUbc2 functions as a coordinator to orchestrate the transcriptome of the fungus by regulating key transcription factors that have a global impact on the transcriptome. More secondary transcription factors, protein kinases, signaling components, and other essential genes initially regulated may further exert their influence on transcription to refine gene regulation and cell function, including responses to mating and infection. Loss of SsUbc2 causes chaos in the regulation of gene expression, resulting in impairment in key signaling transduction pathways such as the MAPK pathway and dysfunction in the cell that further results in failed mating/filamentation and pathogenicity (). TFs, transcription factors. Arabic numerals indicate the number of DEGs.
